Glucose Regulation of Insulin Secretion
Signed pathway graph from Reactome. Organism: Homo sapiens.
Genes (5): INS, SNAP25, STXBP1, SYT5, VAMP2

CO2 activates or gives rise to (+) phosphate; ADP; Oxaloacetate
ADP/ATP translocase dimer (generic) activates or gives rise to (+) ATP
Acetyl-CoA activates or gives rise to (+) Oxaloacetate
GLUT2 tetramer activates or gives rise to (+) alpha-D-Glucose
alpha-D-Glucose activates or gives rise to (+) alpha-D-Glucose 6-phosphate; ADP
Inward Rectifying Potassium Channel (open) activates or gives rise to (+) Inward Rectifying Potassium Channel (closed)
PKA catalytic subunit activates or gives rise to (+) Inward Rectifying Potassium Channel (closed)
UniProt:Q9Z2P2 Abcc8 activates or gives rise to (+) Inward Rectifying Potassium Channel (closed)
glucokinase activates or gives rise to (+) ADP
pyruvate carboxylase holoenzyme activates or gives rise to (+) Oxaloacetate
ATP activates or gives rise to (+) Inward Rectifying Potassium Channel (closed); phosphate; Oxaloacetate; alpha-D-Glucose 6-phosphate; ADP; ATP
Pyruvate activates or gives rise to (+) phosphate; ADP; Oxaloacetate; Pyruvate; H+
H+ activates or gives rise to (+) Pyruvate; H+
ADP activates or gives rise to (+) ADP; ATP
INS is released or formed from G-protein alpha i/o:GTP Complex, Core SNARE Complex, INS, SNAP-25, Syntaxin-1A-Unc18-1 Complex, Insulin-Zinc-Calcium Complex, SYT5, Ca2+, UniProt:P63027 VAMP2
Insulin-Zinc-Calcium Complex is a complex of INS, SNAP-25, Syntaxin-1A-Unc18-1 Complex, Insulin-Zinc-Calcium Complex, SYT5, Ca2+, UniProt:P63027 VAMP2
Unc18-1 is released or formed from INS, SNAP-25, Syntaxin-1A-Unc18-1 Complex, Insulin-Zinc-Calcium Complex, SYT5, Ca2+, UniProt:P63027 VAMP2
SNARE complex is a complex of INS, SNAP-25, Syntaxin-1A-Unc18-1 Complex, Insulin-Zinc-Calcium Complex, SYT5, Ca2+, UniProt:P63027 VAMP2